Ligand: matrix metalloproteinase 14 (MMP14)
Organism: Homo sapiens

Receptors in cell-cell communication lists:
- xxx: listed by Kirouac 2010